Text mining of the figure suggests these Homo sapiens genes: IL1B, IRF6, IKBKG, CHUK, NFKBIA, IL1A, IKBKB, TNF

Caption: Working model for the EF24 mode of action. EF24 efficiently blocks the cytokine-induced nuclear translocation of NF-κB, which is important for cell survival and inflammation signaling. This EF24 activity is at least in part due to its inhibitory effect on IκB degradation and possibly through a direct inhibitory effect on the kinase activity of IKKβ.
Paper: Inhibition of IκB Kinase-Nuclear Factor-κB Signaling Pathway by 3,5-Bis(2-flurobenzylidene)piperidin-4-one (EF24), a Novel Monoketone Analog of Curcumin. Andrea L. Kasinski, et al. Mol Pharmacol. ;74(3):654-661. PMC2638506, Fig. 7
Pathway figure: Working model for the EF24 mode of action
